A compound

## Properties
- Formula: C3H7O7P
- Exact mass: 185.9929
- Mol weight: 186.06

## Reactions
- D-Ribulose 1,5-bisphosphate + CO2 + H2O <=> 2 this compound (R00024, EC 4.1.1.39)
- D-Glyceraldehyde 3-phosphate + NADP+ + H2O <=> this compound + NADPH + H+ (R01058, EC 1.2.1.9, 1.2.1.90)
- this compound + H2O <=> D-Glycerate + Orthophosphate (R01511, EC 3.1.3.38)
- ATP + this compound <=> ADP + 3-Phospho-D-glyceroyl phosphate (R01512, EC 2.7.2.3)
- this compound + NAD+ <=> 3-Phosphonooxypyruvate + NADH + H+ (R01513, EC 1.1.1.95)
- ATP + D-Glycerate <=> ADP + this compound (R01514, EC 2.7.1.31)
- 3-Phospho-D-glyceroyl phosphate + H2O <=> this compound + Orthophosphate (R01515, EC 3.6.1.7)
- 2,3-Bisphospho-D-glycerate + Protein histidine <=> this compound + Protein N(tau)-phospho-L-histidine (R01516, EC 5.4.2.11)
- GTP + this compound <=> GDP + 3-Phospho-D-glyceroyl phosphate (R01517, EC 2.7.2.10)
- 2-Phospho-D-glycerate <=> this compound (R01518, EC 5.4.2.11, 5.4.2.12)
- 3-Phospho-D-glyceroyl phosphate + D-Glucose 1-phosphate <=> this compound + alpha-D-Glucose 1,6-bisphosphate (R01660, EC 2.7.1.106)
- 3-Phospho-D-glyceroyl phosphate + Polyphosphate <=> this compound + Polyphosphate (R02188, EC 2.7.4.17)
- D-Ribulose 1,5-bisphosphate + Oxygen <=> this compound + 2-Phosphoglycolate (R03140, EC 4.1.1.39)
- GDP-mannose + this compound <=> GDP + 2-(alpha-D-Mannosyl)-3-phosphoglycerate (R05768, EC 2.4.1.217)
- D-Glyceraldehyde 3-phosphate + H2O + 2 Oxidized ferredoxin <=> this compound + 2 H+ + 2 Reduced ferredoxin (R07159, EC 1.2.7.6)
- Phosphonoformyl-CMP + this compound <=> 1-Carboxyvinyl carboxyphosphonate + CMP + Orthophosphate (R08887)
- D-Fructose 1,6-bisphosphate <=> this compound (R09100)
- NDP-glucose + this compound <=> NDP + 2-O-(alpha-D-Glucopyranosyl)-3-phospho-D-glycerate (R09663, EC 2.4.1.266)
- D-Glyceraldehyde 3-phosphate + NAD+ + H2O <=> this compound + NADH + H+ (R10860, EC 1.2.1.90)
- this compound + GTP <=> 3-(D-Glyceryl)-diphospho-5'-guanosine + Diphosphate (R12647, EC 2.7.7.106)
- 3-Oxoisoapionate 4-phosphate + H2O <=> Glycolate + this compound (R12802, EC 3.7.1.28)

## Pathways
- Glycolysis / Gluconeogenesis (map00010)
- Pentose phosphate pathway (map00030)
- Glycine, serine and threonine metabolism (map00260)
- Cysteine and methionine metabolism (map00270)
- Glycerolipid metabolism (map00561)
- Glyoxylate and dicarboxylate metabolism (map00630)
- Methane metabolism (map00680)
- Carbon fixation in photosynthetic organisms (map00710)
- Biosynthesis of various antibiotics (map00998)
- Biosynthesis of plant secondary metabolites (map01060)
- Biosynthesis of phenylpropanoids (map01061)
- Biosynthesis of terpenoids and steroids (map01062)
- Biosynthesis of alkaloids derived from shikimate pathway (map01063)
- Biosynthesis of alkaloids derived from ornithine, lysine and nicotinic acid (map01064)
- Biosynthesis of alkaloids derived from histidine and purine (map01065)
- Biosynthesis of alkaloids derived from terpenoid and polyketide (map01066)
- Biosynthesis of plant hormones (map01070)
- Metabolic pathways (map01100)
- Biosynthesis of secondary metabolites (map01110)
- Microbial metabolism in diverse environments (map01120)
- Carbon metabolism (map01200)
- Biosynthesis of amino acids (map01230)
- Biosynthesis of cofactors (map01240)
- Glucagon signaling pathway (map04922)
- Central carbon metabolism in cancer (map05230)

## Modules
- Glycolysis (Embden-Meyerhof pathway), glucose => pyruvate (M00001)
- Glycolysis, core module involving three-carbon compounds (M00002)
- Gluconeogenesis, oxaloacetate => fructose-6P (M00003)
- Serine biosynthesis, glycerate-3P => serine (M00020)
- Reductive pentose phosphate cycle (Calvin cycle) (M00165)
- Semi-phosphorylative Entner-Doudoroff pathway, gluconate => glycerate-3P (M00308)
- Photorespiration (M00532)
- Galactonate degradation, De Ley-Doudoroff pathway, galactonate => glycerate-3P (M00552)
- Semi-phosphorylative Entner-Doudoroff pathway, gluconate/galactonate => glycerate-3P (M00633)
- Pentose bisphosphate pathway (nucleoside degradation), archaea, nucleoside/NMP => 3-PGA/glycerone phosphate (M00968)

## Networks
- Glycine, serine and arginine metabolism (nt06033)

This compound is 3-Phospho-D-glycerate.
KEGG compound C00197
Also called: D-Glycerate 3-phosphate; 3-Phospho-(R)-glycerate; 3-Phosphoglycerate

## Cross-references
- PubChem: 3497
- ChEBI: 17794
- KNApSAcK: C00019551
- PDB-CCD: 3PG[PDBj]
- J-GLOBAL: J40.061K
